Eucommin A
KEGG compound C10560
Also called: Medioresinol 4'-O-beta-D-glucopyranoside

## Properties
* Formula: C27H34O12
* Exact mass: 550.2050
* Mol weight: 550.55

## Classification
* Phytochemical compounds > Phenylpropanoids > Lignans > Lignan glycosides
* Dietary phytochemicals [br08012.html] > Other phytochemicals

## Cross-references
* CAS: 99633-12-2
* PubChem: 12743
* ChEBI: 4914
* KNApSAcK: C00002601
* J-GLOBAL: J988.046A
